Organism: Homo sapiens

Ligands in cell-cell communication lists:
MLLT4: listed by LRdb, Ramilowski 2015, iTALK; literature supported; PMID 10733589

Receptor: PVRL2